6 reactions in ModelSEED biochemistry, ordered through shared intermediates.

1. rxn21911 | RXN-11524.c | H2O + S-benzyl-L-cysteine sulfoxide <=> NH3 + Pyruvate + PMSA
2. rxn21912 | RXN-11525.c | 2 PMSA => H2O + S-benzyl phenylmethanethiosulfinate
3. rxn44843 | unnamed reaction | S-benzyl-L-cysteine sulfoxide <=> Dehydroalanine + PMSA
4. rxn14245 | 2-Aminoacrylate aminohydrolase | H2O + Dehydroalanine => NH3 + Pyruvate | EC 4.3.1.17
5. rxn21913 | RXN-11526.c | PMSA => 2 H+ + (Z) phenylmethanethial S-oxide
6. rxn44109 | unnamed reaction | PMSA + NAD-P-OR-NOP <=> H+ + (Z) phenylmethanethial S-oxide + NADH-P-OR-NOP | EC 1.1.1.M1

These steps belong to the MetaCyc pathway (Z)-phenylmethanethial S-oxide biosynthesis.
Classes: Sulfur-Containing Secondary Compound Biosynthesis; Secondary Metabolite Biosynthesis